Curated chemical-gene interactions, Comparative Toxicogenomics Database
Organism: Mus musculus

Interactions in context:
- 5-benzylacyclouridine inhibits the reaction [[TNF protein results in increased activity of UPP1 protein] which results in increased susceptibility to the compound] (PMID 16397116)
- [TNF protein results in increased activity of UPP1 protein] which results in increased susceptibility to the compound (PMID 16397116)
- [TNF protein results in increased expression of UPP1 mRNA] which results in increased susceptibility to the compound (PMID 16397116)
- TYMP protein results in increased metabolism of the compound (PMID 21804305)

Compound: doxifluridine (MeSH C025034)
